Relations of Homo sapiens HMGN2P26 in Comparative Toxicogenomics Database, through Pathway Commons

HMGN2P26 is affected by cadmium dichloride [PMID 26472689].